A lipid-related gene of Danio rerio (LIPID MAPS Proteome Database).

Catalytic Activity: 1-phosphatidyl-1D-myo-inositol 4,5- bisphosphate + H(2)O = 1D-myo-inositol 1,4,5-trisphosphate + diacylglycerol.
Similarity: Contains 1 C2 domain.
Similarity: Contains 1 PH domain.
Similarity: Contains 1 PI-PLC X-box domain.
Similarity: Contains 1 PI-PLC Y-box domain.
Similarity: Contains 1 SH3 domain.
Similarity: Contains C2 domain.
Similarity: Contains Cdomain.
Similarity: Contains PH domain.
Similarity: Contains PI-PLC X-box domain.
Similarity: Contains PI-PLC Y-box domain.
GO function: phosphatidylinositol phospholipase C activity (IEA); signal transducer activity (IEA)
GO process: intracellular signal transduction (IEA); phospholipid catabolic process (IEA)
Domains: 1-phosphatidylinositol 4,5-bisphosphate phosphodiesterase gamma-2; C2 domain; PLC-like phosphodiesterase, TIM beta/alpha-barrel domain; Phosphatidylinositol-4, 5-bisphosphate phosphodiesterase gamma; Phosphoinositide phospholipase C family; Phospholipase C, phosphatidylinositol-specific , X domain; Phospholipase C, phosphatidylinositol-specific, Y domain; Phospholipase C, phosphoinositol-specific, EF-hand-like; Pleckstrin homology domain; Pleckstrin homology-like domain; SH2 domain; SH3_domain

The entry described above is plcg2, phospholipase C, gamma 2 (Danio rerio).